Regulator: MECP2 (methyl-CpG binding protein 2)
Species: Homo sapiens
Database: CollecTRI2
Regulator class: DNA-binding transcription factor
Content: signed links from curated resources and from text mining of abstracts (ExTRI2); counts in brackets are statements of an increase or a decrease

Activated targets (89):
- GRID1 (glutamate ionotropic receptor delta type subunit 1): ExTRI2; PMID 24916645
- ZEB2 (zinc finger E-box binding homeobox 2): ExTRI2; PMID 31429770
- DNMT1 (DNA methyltransferase 1): ExTRI2 (2 up, 0 down); PMID 27279901, 25661292
- SNAI1 (snail family transcriptional repressor 1): ExTRI2; PMID 32848128
- HDAC6 (histone deacetylase 6): ExTRI2; PMID 26975406
- SHH (sonic hedgehog signaling molecule): ExTRI2; PMID 26371859
- HOXD3 (homeobox D3): ExTRI2 (2 up, 0 down); PMID 34028973
- CASP3 (caspase 3): ExTRI2; PMID 17997046
- CAMK2A (calcium/calmodulin dependent protein kinase II alpha): ExTRI2; PMID 34607601
- PKM (pyruvate kinase M1/2): ExTRI2; PMID 35180871
- MMP2 (matrix metallopeptidase 2): ExTRI2 (4 up, 0 down); PMID 34483143, 37704750
- DBH (dopamine beta-hydroxylase): ExTRI2 (4 up, 0 down); PMID 20193660
- RUNX2 (RUNX family transcription factor 2): ExTRI2 (2 up, 0 down); PMID 25769649, 34967263
- EGR2 (early growth response 2): ExTRI2 (4 up, 0 down); PMID 22615490, 19000991
- KDM5B (lysine demethylase 5B): ExTRI2; PMID 32277055
- SLTM (SAFB like transcription modulator): ExTRI2; PMID 24150225
- GIT1 (GIT ArfGAP 1): ExTRI2 (3 up, 0 down); PMID 28759023
- TRIM24 (tripartite motif containing 24): ExTRI2; PMID 31217891
- RYR3 (ryanodine receptor 3): ExTRI2 (2 up, 0 down); PMID 28659760
- UBE3A (ubiquitin protein ligase E3A): ExTRI2 (3 up, 1 down); PMID 21840925, 17965611, 16754645, 17936729, 15615769, 15757975
- BLOC1S6 (biogenesis of lysosomal organelles complex 1 subunit 6): ExTRI2 (2 up, 0 down); PMID 23750231
- NTF4 (neurotrophin 4): ExTRI2 (2 up, 0 down); PMID 37704750, 30746828
- PTPN4 (protein tyrosine phosphatase non-receptor type 4): ExTRI2; PMID 25424712
- SP7 (Sp7 transcription factor): ExTRI2; PMID 25769649
- EZH2 (enhancer of zeste 2 polycomb repressive complex 2 subunit): ExTRI2 (2 up, 0 down); PMID 32277055, 19843474
- PDPK1 (3-phosphoinositide dependent protein kinase 1): ExTRI2 (2 up, 0 down); PMID 35209822
- DRD2 (dopamine receptor D2): ExTRI2; PMID 29782864
- DNM1L (dynamin 1L): ExTRI2; PMID 29534967
- ACTA2 (actin alpha 2, smooth muscle): ExTRI2 (2 up, 0 down); PMID 21435439
- GABRG1 (gamma-aminobutyric acid type A receptor subunit gamma1): ExTRI2; PMID 31947619
- MAPT (microtubule associated protein tau): ExTRI2 (2 up, 0 down); PMID 29637441, 28367114
- CDH2 (cadherin 2): ExTRI2; PMID 32848128
- MME (membrane metalloendopeptidase): ExTRI2; PMID 37704750
- ACTA1 (actin alpha 1, skeletal muscle): ExTRI2 (12 up, 0 down); PMID 26305530, 32115750, 22065925, 29676176, 32638535
- TAC1 (tachykinin precursor 1): ExTRI2; PMID 23759142, 28931890
- TRPC6 (transient receptor potential cation channel subfamily C member 6): ExTRI2; PMID 25385366, 23027959
- PSMA7 (proteasome 20S subunit alpha 7): ExTRI2; PMID 32275946
- CTNNB1 (catenin beta 1): ExTRI2 (3 up, 1 down); PMID 34967263, 25911820
- ASH1L (ASH1 like histone lysine methyltransferase): ExTRI2 (2 up, 0 down); PMID 22488473, 32277055
- PLAT (plasminogen activator, tissue type): ExTRI2 (2 up, 0 down); PMID 34483143
- MMP13 (matrix metallopeptidase 13): ExTRI2; PMID 26103880
- VIM (vimentin): ExTRI2; PMID 32848128, 20139074
- SLC17A7 (solute carrier family 17 member 7): ExTRI2; PMID 21716289
- LMNB1 (lamin B1): ExTRI2; PMID 22783988
- COL1A1 (collagen type I alpha 1 chain): ExTRI2; PMID 34967263
- SLC12A2 (solute carrier family 12 member 2): ExTRI2; PMID 38160798, 34602980, 27803317
- SLC2A3 (solute carrier family 2 member 3): Pavlidis2021 (2 up, 0 down); PMID 23493374
- NTF3 (neurotrophin 3): ExTRI2 (2 up, 0 down); PMID 37704750, 30746828
- TNF (tumor necrosis factor): ExTRI2 (3 up, 5 down); PMID 26004152, 26371859, 37955798
- IRAK1 (interleukin 1 receptor associated kinase 1): ExTRI2; PMID 26821816, 18989361, 17968969, 34355696
- GABRB3 (gamma-aminobutyric acid type A receptor subunit beta3): ExTRI2 (4 up, 0 down); PMID 21840925, 15615769, 17339270
- GANAB (glucosidase II alpha subunit): ExTRI2; PMID 28100567
- SLC1A5 (solute carrier family 1 member 5): ExTRI2; PMID 28692032
- WWC1 (WW and C2 domain containing 1): ExTRI2 (2 up, 0 down); PMID 27015692
- PTEN (phosphatase and tensin homolog): ExTRI2; PMID 26843422
- BDNF (brain derived neurotrophic factor): ExTRI2, SIGNOR (41 up, 40 down); PMID 14593183, 18599437, 26239616, 20711185, 36171191, 16225832, 26448907, 25579386 and 88 more
- DDIT3 (DNA damage inducible transcript 3): ExTRI2; PMID 33383186
- LMNA (lamin A/C): ExTRI2; PMID 22783988
- MIR132 (microRNA 132): ExTRI2 (3 up, 1 down); PMID 26239616, 32974336, 17994015, 32859795
- AR (androgen receptor): ExTRI2; PMID 22430799
- GRIN2A (glutamate ionotropic receptor NMDA type subunit 2A): ExTRI2; PMID 26185009, 16087343
- PSMG2 (proteasome assembly chaperone 2): ExTRI2; PMID 32275946
- REXO2 (RNA exonuclease 2): ExTRI2; PMID 27166996
- FMR1 (fragile X messenger ribonucleoprotein 1): ExTRI2; PMID 15696166, 33084871
- FOS (Fos proto-oncogene, AP-1 transcription factor subunit): ExTRI2 (4 up, 0 down); PMID 22395464, 34895132, 28116477, 37295945, 37034602, 23035095
- MTOR (mechanistic target of rapamycin kinase): ExTRI2; PMID 34201747
- TGFB1 (transforming growth factor beta 1): ExTRI2; PMID 32848128
- SOCS5 (suppressor of cytokine signaling 5): ExTRI2; PMID 24619648, 30974024
- HSPB1 (heat shock protein family B (small) member 1): ExTRI2; PMID 22275515
- ZEB1 (zinc finger E-box binding homeobox 1): ExTRI2; PMID 32210086, 31429770
- IL1B (interleukin 1 beta): ExTRI2; PMID 37955798
- DUSP2 (dual specificity phosphatase 2): ExTRI2; PMID 32275946
- DNMT3A (DNA methyltransferase 3 alpha): ExTRI2; PMID 30102379, 22343140
- CNP (2',3'-cyclic nucleotide 3' phosphodiesterase): ExTRI2 (2 up, 0 down); PMID 22334035
- MMP9 (matrix metallopeptidase 9): ExTRI2 (5 up, 0 down); PMID 34483143, 37704750
- TRPC3 (transient receptor potential cation channel subfamily C member 3): ExTRI2; PMID 23027959
- SETD2 (SET domain containing 2, histone lysine methyltransferase): ExTRI2; PMID 31994732
- BMI1 (BMI1 proto-oncogene, polycomb ring finger): ExTRI2; PMID 27166996
- GLIS1 (GLIS family zinc finger 1): ExTRI2; PMID 26371859
- KDM6B (lysine demethylase 6B): ExTRI2; PMID 32277055
- AVP (arginine vasopressin): ExTRI2 (3 up, 1 down); PMID 22430799, 19898468, 24036596, 25756305, 21854166, 32749543, 20339319, 29846108
- EEA1 (early endosome antigen 1): ExTRI2 (2 up, 0 down); PMID 28621434
- BGLAP (bone gamma-carboxyglutamate protein): ExTRI2; PMID 34967263
- E2F1 (E2F transcription factor 1): ExTRI2; PMID 20032179
- TUBA1B (tubulin alpha 1b): ExTRI2 (2 up, 0 down); PMID 19174478, 25209898
- CHRNA4 (cholinergic receptor nicotinic alpha 4 subunit): ExTRI2; PMID 28506623
- LHCGR (luteinizing hormone/choriogonadotropin receptor): ExTRI2; PMID 34697294
- GRM7 (glutamate metabotropic receptor 7): ExTRI2 (3 up, 0 down); PMID 29227625, 28814546
- LBR (lamin B receptor): ExTRI2; PMID 22783988

Repressed targets (198):
- ABCB1: ExTRI2, TRRUST, SIGNOR (1 up, 4 down); PMID 11865062, 11726209
- ADAM10 (ADAM metallopeptidase domain 10): ExTRI2 (1 up, 3 down); PMID 31795606, 30560934
- ADAM12: ExTRI2; PMID 23135915
- AKT1: ExTRI2; PMID 28439102
- ALOX5: ExTRI2, TRRUST, SIGNOR (0 up, 3 down); PMID 19781662
- ANTXR2: ExTRI2; PMID 36318971
- APOC2: ExTRI2; PMID 23351786
- ARHGAP32: ExTRI2; PMID 28659760
- BCL2L11: ExTRI2 (0 up, 2 down); PMID 23633923
- BMP2: ExTRI2 (0 up, 2 down); PMID 37247103
- BMP7: ExTRI2 (0 up, 3 down); PMID 30597142
- CA2: ExTRI2; PMID 11889044
- CA3: ExTRI2 (1 up, 1 down); PMID 25209930
- CCN2: ExTRI2 (0 up, 6 down); PMID 37312162, 25613065
- CCNA1: ExTRI2; PMID 10757815
- CCND1: ExTRI2, TRRUST, SIGNOR (0 up, 6 down); PMID 15870696, 18989467, 35033518
- CCND2: ExTRI2; PMID 20565761
- CDH1: ExTRI2; PMID 12824891, 32848128
- CDKL5: ExTRI2, TRRUST (0 up, 3 down); PMID 16330482, 20211261
- CDKN1A (cyclin dependent kinase inhibitor 1A): ExTRI2; PMID 35033518
- CDKN2A: ExTRI2 (2 up, 1 down); PMID 29750041, 27166996, 17140695
- CDON: ExTRI2; PMID 23351786
- CEBPD: ExTRI2; PMID 17234736
- CHKB (choline kinase beta): ExTRI2; PMID 32796318
- CLDN6: ExTRI2; PMID 27461117
- CNR1: ExTRI2; PMID 31084246
- CREB1: ExTRI2 (1 up, 1 down); PMID 24636259, 19897480, 30806012, 35711008
- CRH: ExTRI2, SIGNOR (2 up, 7 down); PMID 17108082, 28655627, 25409090, 25756305, 23671328, 22231481, 26019053
- CSRP1: ExTRI2; PMID 23351786
- CX3CR1: ExTRI2; PMID 37955798
- CYP19A1: ExTRI2; PMID 27167072, 34697294
- CYP1A1: ExTRI2; PMID 36948362
- CYP1B1: ExTRI2 (0 up, 3 down); PMID 32147640, 37961023
- DCX (doublecortin): ExTRI2 (0 up, 4 down); PMID 30923887, 33551790, 36082308
- DDC: ExTRI2; PMID 18989361, 10479457
- DEAF1: ExTRI2; PMID 29636529
- DLG4: ExTRI2 (1 up, 1 down); PMID 25404090, 19208815
- DLL1: SIGNOR (0 up, 3 down); PMID 25420914
- DLX5 (distal-less homeobox 5): ExTRI2, TRRUST, SIGNOR (0 up, 8 down); PMID 19195802, 16225832, 15608638, 17701895, 17965611, 17317146, 15954098, 19620975 and 4 more
- DLX6: ExTRI2 (0 up, 2 down); PMID 15608638, 19620975, 15954098, 17701895, 16137622
- DNM1: ExTRI2 (1 up, 1 down); PMID 30809933
- DUSP5: ExTRI2 (0 up, 5 down); PMID 26511729
- EHMT2: ExTRI2, Pavlidis2021 (0 up, 4 down); PMID 24990928
- EREG: ExTRI2; PMID 19207817
- ESR1: ExTRI2, TRRUST, SIGNOR, DoRothEA_A (0 up, 8 down); PMID 15870696, 21655924, 23242655, 19966177, 22976807, 18353557
- ESR2: ExTRI2; PMID 19207817
- FBXW7: ExTRI2 (0 up, 4 down); PMID 36504898
- FKBP5: ExTRI2, SIGNOR (0 up, 4 down); PMID 16002417, 18989361, 17553988, 33319620
- FN1: ExTRI2 (3 up, 2 down); PMID 26305530, 32638535, 25661292, 30116499
- FOSB: ExTRI2; PMID 20720536
- FOXF1: ExTRI2 (0 up, 3 down); PMID 34967263, 28131747, 37853752
- FOXG1: ExTRI2; PMID 19806373
- FOXO3 (forkhead box O3): ExTRI2 (0 up, 2 down); PMID 31477637, 35915222
- FOXP3: ExTRI2, IntAct (3 up, 2 down); PMID 19109157, 24958888, 37955798
- FURIN: ExTRI2 (3 up, 1 down); PMID 37443715, 32848128
- FXYD1: ExTRI2, Pavlidis2021 (0 up, 9 down); PMID 21394759, 17309881, 17584923, 35440736, 23246925, 29902467
- GABRR2: ExTRI2; PMID 23611944
- GAD1: ExTRI2, TRRUST, SIGNOR (0 up, 5 down); PMID 19029285, 21368748, 26515497
- GADD45A: ExTRI2; PMID 19190346
- GAP43: ExTRI2; PMID 20188178
- GAS5: ExTRI2 (1 up, 3 down); PMID 32634579
- GFAP (glial fibrillary acidic protein): ExTRI2 (2 up, 7 down); PMID 24269336, 16881068, 21779366, 29637441, 33551790, 22532851, 29540297, 26012557
- GJB1: ExTRI2; PMID 20392956
- GLS: ExTRI2 (0 up, 4 down); PMID 24268627, 32483415, 20392956
- GLUD1: ExTRI2; PMID 26443267, 24916645
- GLUL: ExTRI2 (1 up, 1 down); PMID 22532851
- GRIA1: ExTRI2 (0 up, 3 down); PMID 25716866, 28621434
- GRIA2: ExTRI2, SIGNOR (0 up, 5 down); PMID 22262897, 27352031
- GRIN1: ExTRI2 (1 up, 1 down); PMID 26185009, 21901842, 20381590
- GRIN2B: ExTRI2, SIGNOR (1 up, 3 down); PMID 18952054, 16087343
- H19: ExTRI2 (0 up, 6 down); PMID 11861904, 12427740, 35459174, 20159587
- HCN2: ExTRI2; PMID 27670841
- HDAC7: GOA; PMID 25722434
- HOXA10: ExTRI2; PMID 29592776
- HOXD10: ExTRI2; PMID 34790580
- HSD17B2: ExTRI2 (1 up, 2 down); PMID 28729436
- HSD3B1: ExTRI2 (1 up, 1 down); PMID 28729436
- HSPD1: ExTRI2; PMID 37508386
- HTR1A: ExTRI2 (1 up, 2 down); PMID 29636529, 25497735
- ID1: ExTRI2; PMID 16682435
- ID2: ExTRI2; PMID 16682435
- ID3: ExTRI2; PMID 16682435
- IFNG: ExTRI2 (1 up, 4 down); PMID 37955798, 23220634, 12107440, 36703978
- IGF1: ExTRI2 (3 up, 2 down); PMID 31974426, 18778693, 24958851, 24958891, 31084246
- IGFBP3: ExTRI2, TRRUST, SIGNOR (1 up, 7 down); PMID 17278996, 29522154, 32129151
- IL10: ExTRI2; PMID 37955798
- IL3: ExTRI2 (0 up, 3 down); PMID 26004152
- IL6: ExTRI2 (3 up, 9 down); PMID 35365985, 19745053, 35664078, 26004152, 26371859
- INA: ExTRI2; PMID 19457133
- KCNJ10: ExTRI2 (0 up, 2 down); PMID 36931588, 29464197, 21307341
- KLK6: ExTRI2; PMID 19383923
- KRAS: ExTRI2; PMID 26546296
- LEP: ExTRI2; PMID 25299635
- LIMK1: ExTRI2; PMID 24636259
- LIN28A: ExTRI2 (0 up, 3 down); PMID 26910839, 30789962
- MAGEA1: ExTRI2; PMID 17634428
- MAGEA12: ExTRI2; PMID 17634428
- MAGEA2: ExTRI2; PMID 17634428
- MAGEA3: ExTRI2; PMID 17634428
- MAPK1: ExTRI2 (0 up, 2 down); PMID 28439102, 24199952
- MBP: ExTRI2 (0 up, 3 down); PMID 29992497, 26140854
- MEF2C: ExTRI2, SIGNOR (1 up, 4 down); PMID 18511691, 31795606, 19897480, 35408913, 30907210
- MET (MET proto-oncogene, receptor tyrosine kinase): ExTRI2 (0 up, 2 down); PMID 28291253
- MFN1: ExTRI2; PMID 37508386
- MGMT: ExTRI2, TRRUST, SIGNOR (0 up, 7 down); PMID 15657354, 18204074, 18492797, 15809347
- MIR101-1: ExTRI2; PMID 35851733
- MIR126: ExTRI2; PMID 27279901
- MIR152 (microRNA 152): ExTRI2; PMID 26093272
- MIR184: ExTRI2 (2 up, 1 down); PMID 18203756
- MIR200C: ExTRI2; PMID 31429770
- MIR203B: ExTRI2; PMID 35851733
- MIR338: ExTRI2; PMID 27166996
- MOBP: ExTRI2; PMID 18989361, 26140854
- MOG (myelin oligodendrocyte glycoprotein): ExTRI2; PMID 26140854
- MYOCD: GOA; PMID 25722434
- MYOD1: ExTRI2; PMID 28131747
- MYOG: ExTRI2 (1 up, 1 down); PMID 19661918
- NDUFV2: ExTRI2; PMID 30519865
- NEFH: ExTRI2; PMID 19457133
- NES: ExTRI2; PMID 33551790
- NFE2L2: ExTRI2 (1 up, 1 down); PMID 20062804, 25266896, 35595779
- NFKBIA: ExTRI2 (0 up, 2 down); PMID 16763620
- NGF: ExTRI2; PMID 18778693, 30116865
- NLGN1: ExTRI2; PMID 31311385, 34599184, 24441681
- NOS1: ExTRI2 (2 up, 1 down); PMID 27254746
- NOS3 (nitric oxide synthase 3): ExTRI2; PMID 15180995
- NOTCH1: ExTRI2, SIGNOR (0 up, 3 down); PMID 25420914, 30116865
- NOX4: ExTRI2, GOA (5 up, 3 down); PMID 25722434, 35180871, 27941951, 28112154
- NPY: ExTRI2; PMID 23832106
- NR4A1: ExTRI2; PMID 32796318
- NREP: ExTRI2; PMID 23351786
- NTRK2: ExTRI2 (1 up, 1 down); PMID 29274743, 37704750, 35711008
- OPRM1: ExTRI2 (1 up, 9 down); PMID 19602036, 27380026, 17452465, 34803588, 21326195, 20385708, 22231481, 23485395
- PCDH7: ExTRI2, Pavlidis2021 (0 up, 4 down); PMID 21824415
- PCDHB1: ExTRI2, Pavlidis2021 (0 up, 4 down); PMID 21824415
- PLA2G7: GOA; PMID 25722434
- PLK2: ExTRI2; PMID 17553988
- PLP1: ExTRI2 (0 up, 2 down); PMID 29992497, 26140854
- PM20D1: ExTRI2; PMID 31795606
- PNN (pinin, desmosome associated protein): ExTRI2; PMID 32332080
- POMC: ExTRI2 (5 up, 4 down); PMID 24078059, 25409090, 24506071, 25756305, 24996410, 30608967
- PPARG: ExTRI2 (1 up, 12 down); PMID 29197521, 21425435, 25800177, 22320925, 25661292, 32638535, 19843474, 27214381 and 4 more
- PRSS12 (serine protease 12): ExTRI2; PMID 24145027
- PTCH1: ExTRI2 (0 up, 6 down); PMID 28573530, 23333245, 26189965
- PTPN1: ExTRI2, SIGNOR (0 up, 7 down); PMID 26214522
- PUM2 (pumilio RNA binding family member 2): ExTRI2; PMID 24636259
- PVALB: ExTRI2 (0 up, 2 down); PMID 30255129, 25662825, 36778467, 37625856, 28139724
- RASAL1 (RAS protein activator like 1): ExTRI2; PMID 22056649
- RASGRP1: ExTRI2; PMID 32796318
- RASSF1: ExTRI2 (0 up, 4 down); PMID 31398393, 32796318
- RB1 (RB transcriptional corepressor 1): ExTRI2 (0 up, 4 down); PMID 24531693, 10390525
- RBFOX1: SIGNOR (0 up, 3 down); PMID 18511691
- RELN: ExTRI2, TRRUST, SIGNOR (0 up, 9 down); PMID 19029285, 17584923, 24448211, 17065238, 28229923, 25720733, 22564440
- RPL11: ExTRI2 (0 up, 3 down); PMID 32483207
- RPL5: ExTRI2 (0 up, 3 down); PMID 32483207
- S100B: ExTRI2; PMID 15304345, 22532851
- SFN: ExTRI2 (1 up, 3 down); PMID 16786000
- SFRP1: ExTRI2; PMID 30462328
- SFRP2: ExTRI2 (0 up, 2 down); PMID 30345838, 25911820
- SFRP4: ExTRI2 (0 up, 4 down); PMID 23200852, 33726573, 25194984, 29721644, 34205017
- SGK1 (serum/glucocorticoid regulated kinase 1): ExTRI2, SIGNOR (0 up, 4 down); PMID 16002417, 17553988
- SIRT1: ExTRI2, GOA (0 up, 5 down); PMID 29108229, 23960241, 29615114
- SLC12A5: ExTRI2 (1 up, 2 down); PMID 26733678, 23440186, 27803317, 34791112, 31796123, 31366578, 31947619, 34602980
- SLC25A20: ExTRI2; PMID 28150739
- SLC25A4: ExTRI2, Pavlidis2021 (0 up, 6 down); PMID 20504995
- SLC6A1: ExTRI2 (1 up, 1 down); PMID 26499511
- SLC6A13: ExTRI2; PMID 32616668
- SLC6A2: ExTRI2 (0 up, 2 down); PMID 21125351, 20107077, 22723437
- SLC7A5: ExTRI2; PMID 37932875
- SLPI: ExTRI2 (0 up, 2 down); PMID 31597640
- SMAD1: ExTRI2; PMID 34010654
- SMAD7 (SMAD family member 7): ExTRI2 (0 up, 2 down); PMID 33475023
- SMIM10L2A: ExTRI2; PMID 30008886
- SMN2: ExTRI2; PMID 18971205
- SNCA: ExTRI2; PMID 25445041, 35784012
- SPANXB1: ExTRI2 (0 up, 2 down); PMID 17036333
- SPI1: ExTRI2; PMID 14647463
- SPRY2: ExTRI2; PMID 35915222
- SRF: GOA; PMID 25722434
- STAT5A: ExTRI2; PMID 15043997
- TAS2R64P: ExTRI2; PMID 15870696
- TBR1: ExTRI2; PMID 29940426
- TFF1: TRRUST, SIGNOR (0 up, 4 down); PMID 15870696
- TFPI2: ExTRI2; PMID 12881707
- TH: ExTRI2 (5 up, 4 down); PMID 21922608, 36990761, 25641682, 20951208, 27974239, 19998492, 19793977, 30608967 and 2 more
- TIMP2: ExTRI2; PMID 17325663
- TJP1: ExTRI2; PMID 32848128
- TLR4: ExTRI2; PMID 26675260
- TNFSF11: ExTRI2; PMID 29721644, 34205017
- TP53: ExTRI2 (0 up, 2 down); PMID 29742391
- TSC1: ExTRI2 (0 up, 2 down); PMID 28041914
- TSC2: ExTRI2 (0 up, 2 down); PMID 28041914
- UQCRC1: ExTRI2 (0 up, 2 down); PMID 16782889, 30519865
- VAMP7: ExTRI2 (0 up, 2 down); PMID 17133344
- VEGFA: ExTRI2 (2 up, 2 down); PMID 27616658, 27279901, 22392726, 15140761
- WIF1: ExTRI2 (0 up, 3 down); PMID 37061208
- WNT5A: ExTRI2 (1 up, 2 down); PMID 34967263
- YY1 (YY1 transcription factor): ExTRI2; PMID 26140854

Targets with no sign in the literature, given a positive sign by the database's default rules (114):
- NEUROG1 (neurogenin 1): ExTRI2; PMID 21938566
- SLC2A4 (solute carrier family 2 member 4): ExTRI2; PMID 18326493, 25086780
- GDF11 (growth differentiation factor 11): ExTRI2; PMID 36848184
- GJA1 (gap junction protein alpha 1): ExTRI2; PMID 30892651
- CHRNA7 (cholinergic receptor nicotinic alpha 7 subunit): ExTRI2; PMID 21840925
- NOS2 (nitric oxide synthase 2): ExTRI2; PMID 16148131, 22215089
- SLC6A3 (solute carrier family 6 member 3): ExTRI2; PMID 21922608
- IGFBP4 (insulin like growth factor binding protein 4): ExTRI2; PMID 25613065
- AGTR1 (angiotensin II receptor type 1): ExTRI2; PMID 38160798
- AFF1 (ALF transcription elongation factor 1): ExTRI2; PMID 18989361
- CX3CL1 (C-X3-C motif chemokine ligand 1): ExTRI2; PMID 37633263
- SNURF (SNRPN upstream open reading frame): ExTRI2; PMID 15689352
- RARB (retinoic acid receptor beta): ExTRI2; PMID 17140695
- JUNB (JunB proto-oncogene, AP-1 transcription factor subunit): ExTRI2; PMID 19000991, 22395464
- SOD3 (superoxide dismutase 3): ExTRI2; PMID 18310117, 20079429
- MYC (MYC proto-oncogene, bHLH transcription factor): ExTRI2; PMID 16331274
- XIST (X inactive specific transcript): ExTRI2; PMID 29282321
- CLDN5 (claudin 5): ExTRI2; PMID 37189354
- ATP2A2 (ATPase sarcoplasmic/endoplasmic reticulum Ca2+ transporting 2): ExTRI2; PMID 25181347
- GSK3B (glycogen synthase kinase 3 beta): ExTRI2; PMID 29742424
- BAK1 (BCL2 antagonist/killer 1): ExTRI2; PMID 23954442
- HCN4 (hyperpolarization activated cyclic nucleotide gated potassium channel 4): ExTRI2; PMID 36908084
- ANKRD2 (ankyrin repeat domain 2): ExTRI2; PMID 22016770
- ARX (aristaless related homeobox): ExTRI2; PMID 21497756
- ADA (adenosine deaminase): ExTRI2; PMID 29760157
- EGR1 (early growth response 1): ExTRI2; PMID 24852757, 20219993
- MT1G (metallothionein 1G): ExTRI2; PMID 20139074
- SPP1 (secreted phosphoprotein 1): ExTRI2; PMID 32944000
- HAS2 (hyaluronan synthase 2): ExTRI2; PMID 31352003
- PEG10 (paternally expressed 10): ExTRI2; PMID 17701895
- HOXC8 (homeobox C8): ExTRI2; PMID 25613065
- METTL14 (methyltransferase 14, N6-adenosine-methyltransferase non-catalytic subunit): ExTRI2; PMID 34097350
- DTNBP1 (dystrobrevin binding protein 1): ExTRI2; PMID 23750231
- RPA2 (replication protein A2): ExTRI2; PMID 31352003
- AQP4 (aquaporin 4): ExTRI2; PMID 37189354
- SNRPN (small nuclear ribonucleoprotein polypeptide N): ExTRI2; PMID 15689352
- CDC7 (cell division cycle 7): ExTRI2; PMID 31352003
- NRF1 (nuclear respiratory factor 1): ExTRI2; PMID 29345269
- PDYN (prodynorphin): ExTRI2; PMID 22698692
- MIR208B (microRNA 208b): ExTRI2; PMID 31323475
- HIF1A (hypoxia inducible factor 1 subunit alpha): ExTRI2; PMID 19995553
- PLAGL1 (PLAG1 like zinc finger 1): ExTRI2; PMID 18989361
- GNRH1 (gonadotropin releasing hormone 1): ExTRI2; PMID 37385287, 9625409
- TBX5 (T-box transcription factor 5): ExTRI2; PMID 26073556
- JAM2 (junctional adhesion molecule 2): ExTRI2; PMID 37189354
- OCLN (occludin): ExTRI2; PMID 37189354
- L1CAM (L1 cell adhesion molecule): ExTRI2; PMID 9479034
- NRXN1 (neurexin 1): ExTRI2; PMID 23875667
- KEAP1 (kelch like ECH associated protein 1): ExTRI2; PMID 34355696
- SLC38A1 (solute carrier family 38 member 1): ExTRI2; PMID 25673846
- EPB41L3 (erythrocyte membrane protein band 4.1 like 3): ExTRI2; PMID 37595040
- U2AF1 (U2 small nuclear RNA auxiliary factor 1): ExTRI2; PMID 12456662
- PRODH (proline dehydrogenase 1): ExTRI2; PMID 18989361
- MLH1 (mutL homolog 1): ExTRI2; PMID 16701802
- CAPG (capping actin protein, gelsolin like): ExTRI2; PMID 30907210
- IGF2R (insulin like growth factor 2 receptor): ExTRI2; PMID 21412773
- HTR1B (5-hydroxytryptamine receptor 1B): ExTRI2; PMID 24060648
- SPOCK1 (SPARC (osteonectin), cwcv and kazal like domains proteoglycan 1): ExTRI2; PMID 16859563
- CEBPA (CCAAT enhancer binding protein alpha): ExTRI2; PMID 16537832
- SHANK3 (SH3 and multiple ankyrin repeat domains 3): ExTRI2; PMID 24164323
- WNT2 (Wnt family member 2): ExTRI2; PMID 33726573
- HTT (huntingtin): ExTRI2; PMID 22127389
- BSG (basigin (Ok blood group)): ExTRI2; PMID 35132181
- FGF13 (fibroblast growth factor 13): ExTRI2; PMID 27916441
- SLC6A4 (solute carrier family 6 member 4): ExTRI2; PMID 24060648
- ABCA1 (ATP binding cassette subfamily A member 1): ExTRI2; PMID 27295295
- NRG1 (neuregulin 1): ExTRI2; PMID 30116865
- MAGEA11 (MAGE family member A11): ExTRI2; PMID 29423052
- NID2 (nidogen 2): ExTRI2; PMID 29760157
- NLGN2 (neuroligin 2): ExTRI2; PMID 23875667
- EPOR (erythropoietin receptor): ExTRI2; PMID 34355696
- CCNA2 (cyclin A2): ExTRI2; PMID 17698632
- CNTNAP1 (contactin associated protein 1): ExTRI2; PMID 30116865
- FHIT (fragile histidine triad diadenosine triphosphatase): ExTRI2; PMID 17140695
- GRM3 (glutamate metabotropic receptor 3): ExTRI2; PMID 35248529
- MYH7 (myosin heavy chain 7): ExTRI2; PMID 25181347
- GDNF (glial cell derived neurotrophic factor): ExTRI2; PMID 23012885
- S100A9 (S100 calcium binding protein A9): ExTRI2; PMID 18989361
- DNA2 (DNA replication helicase/nuclease 2): ExTRI2; PMID 31352003
- MT1A (metallothionein 1A): ExTRI2; PMID 23501100
- DLK1 (delta like non-canonical Notch ligand 1): ExTRI2; PMID 18989361, 20159591
- PEG3 (paternally expressed 3): ExTRI2; PMID 17701895
- ABAT (4-aminobutyrate aminotransferase): ExTRI2; PMID 29967385
- MPDZ (multiple PDZ domain crumbs cell polarity complex component): ExTRI2; PMID 37189354
- ID4 (inhibitor of DNA binding 4): ExTRI2; PMID 16682435
- EYA2 (EYA transcriptional coactivator and phosphatase 2): ExTRI2; PMID 18989361
- CD70 (CD70 molecule): ExTRI2; PMID 21865261
- EN2 (engrailed homeobox 2): ExTRI2; PMID 25290267
- NOTCH3 (notch receptor 3): ExTRI2; PMID 31770532
- SYP (synaptophysin): ExTRI2; PMID 30585381
- PLAU (plasminogen activator, urokinase): ExTRI2; PMID 29760157
- GPM6A (glycoprotein M6A): ExTRI2; PMID 34097350
- RET (ret proto-oncogene): ExTRI2; PMID 22615490, 24150225, 20952403
- MDK (midkine): ExTRI2; PMID 25613065
- CLDN12 (claudin 12): ExTRI2; PMID 37189354
- OXT (oxytocin/neurophysin I prepropeptide): ExTRI2; PMID 32749543
- HLA-A (major histocompatibility complex, class I, A): ExTRI2; PMID 23428850
- GPT (glutamic--pyruvic transaminase): ExTRI2; PMID 12902198
- SCARB1 (scavenger receptor class B member 1): ExTRI2; PMID 26461280
- PTGS2 (prostaglandin-endoperoxide synthase 2): ExTRI2; PMID 24652950
- SPHK1 (sphingosine kinase 1): ExTRI2; PMID 30540948
- LMO4 (LIM domain only 4): ExTRI2; PMID 25613065
- MSH2 (mutS homolog 2): ExTRI2; PMID 15526354
- CLDN3 (claudin 3): ExTRI2; PMID 37189354
- CROCC (ciliary rootlet coiled-coil, rootletin): ExTRI2; PMID 21593744
- KLF4 (KLF transcription factor 4): ExTRI2; PMID 34097350
- IL18BP (interleukin 18 binding protein): ExTRI2; PMID 29409936
- METTL3 (methyltransferase 3, N6-adenosine-methyltransferase complex catalytic subunit): ExTRI2; PMID 38144074
- SLC32A1 (solute carrier family 32 member 1): ExTRI2; PMID 20200124
- DLGAP3 (DLG associated protein 3): ExTRI2; PMID 27668390
- IRF4 (interferon regulatory factor 4): ExTRI2; PMID 35600643
- PHLDA2 (pleckstrin homology like domain family A member 2): ExTRI2; PMID 25227661
- COL9A2 (collagen type IX alpha 2 chain): ExTRI2; PMID 37595040
- IGF1R (insulin like growth factor 1 receptor): ExTRI2; PMID 27350269
